Pathway figure: Schematic overview of TGFB signaling
Paper: Meeting report – TGF-β superfamily: signaling in development and disease. Ying E. Zhang, et al. J Cell Sci. 2013 Nov 1;126(21):4809-4813. PMC3820238, F1
Candidate Homo sapiens genes, from OCR of the figure and alias matching: NODAL, SMAD7, RHO, SMAD2, SMAD6, LIMK1, TF

Caption: Schematic overview of TGF-β signaling. The components of Smad and non-Smad pathways are shown, as well as the latent TGF-β complex and the extracellular antagonists, Follistatin (bound to Activin) and Noggin (bound to BMP). Ligand occupancy induces phosphorylation of the type II receptors (RII), which in turn activates type I receptors (RI). (A) Smad-dependent signaling mediated by TGF-β, Activin and/or Nodal and BMP, as well as the corresponding Smad proteins and their inhibition by the inhibitory (I)-Smads, Smad6 or Smad7. Note that TGF-β also activates BMP receptor-regulated (R)-Smads in certain contexts. The nuclear Smad complexes that regulate gene expression in concert with other transcription factors (TFs) most likely contain two R-Smad (identical or different) subunits and one co-Smad. (B) In TGF-β-associated non-Smad signaling, TGF-β RII and RI receptors signal through TRAF6 and TAK1 to activate the JNK, p38 and inhibitor of kappa B (IκB) kinase (IKK) pathways, and through ShcA to activate the ERK pathway. TRAF6 also promotes cleavage of RI by TACE; the cleaved intracelluar domain (ICD) of RI then associates with transcription factors to activate gene expression. The TGF-β type II receptor can directly phosphorylate PAR6 through recruitment by Smurf1 and target RhoA for degradation, which leads to the dissociation of tight junctions. (C) In BMP-associated non-Smad signaling, BMP type II receptors bind and activate LIMK1 to inhibit the actin-disassembling factor cofilin. Figure modified with permission from .
